HSPA5
Type: protein
Organism: Homo sapiens
Identifier: P11021
Protein name: Endoplasmic reticulum chaperone BiP

Curated causal relations that act on it:
1. DNAJB9 (DnaJ homolog subfamily B member 9) up-regulates the activity of HSPA5 by binding.
  Evidence (PMID 12356756; in vitro): When BAP was added to BiP (2:1 molar ratio of BAP:BiP), it increased the ATPase activity of BiP by about 2-fold, which was similar to the increase observed when the J domain of ERdj4 was added to BiP (Fig.5). When both BAP and the J domain were added to BiP, the rate of ATP hydrolysis by BiP was stimulated by about 4-fold over basal levels, indicating that both BAP and ERdj4 positively regulate the ATPase activity of BiP
2. SEC61 complex (complex: SEC61G, SEC61B, SEC61A1, SEC61A2) up-regulates the activity of HSPA5 by binding.
  Evidence (PMID 33925740): This is where allosteric effectors of the Sec61 complex (BiP together with Sec62/Sec63 complex or TRAP complex) (Figure 2 and Figure 5) and auxiliary membrane protein insertases (EMC and TMCO1 complex) join the game
3. SIL1 (Nucleotide exchange factor SIL1) up-regulates the activity of HSPA5 by binding.
  Evidence (PMID 12356756; Chlorocebus aethiops, COS-1 cell): BAP, a Mammalian BiP-associated Protein, Is a Nucleotide Exchange Factor That Regulates the ATPase Activity of BiP. In addition,BAP was associated with BiP in mammalian cells and inter-acted with BiP functionallyin vitro. BAP stimulated the ATPase activity of BiP when added alone or together with the ER DnaJ protein, ERdj4, by promoting the release of ADP from BiP. Together, these data demonstrate that BAP serves as a nucleotide exchange factor for BiP and provide insights into the mechanisms that control protein folding in the mammalian ER.
4. HERPUD1 (Homocysteine-responsive endoplasmic reticulum-resident ubiquitin-like domain member 1 protein) stabilizes HSPA5 by relocalization.
  Evidence (PMID 29295953; Homo sapiens): A key inhibitor of the turnover and Nt-arginylation of BiP was HERP (homocysteine-responsive ER protein), a 43-kDa ER membrane-integrated protein that is an essential component of ER-associated protein degradation.
5. ATF6 (Cyclic AMP-dependent transcription factor ATF-6 alpha) increases the expression of HSPA5 by transcriptional regulation.
  Evidence (PMID 14973138; Homo sapiens, HeLa cell): Accordingly, N-terminal fragments of each ATF6 isoform (N-ATF6α and N-ATF6β) were overexpressed in HeLa cells and the effects on GRP78 induction were assessed. When expressed at similar levels, N-ATF6α conferred ∼200-fold greater GRP78 promoter activation than N-ATF6β.
6. ATF6B (Cyclic AMP-dependent transcription factor ATF-6 beta) increases the expression of HSPA5 by transcriptional regulation.
  Evidence (PMID 14973138; Homo sapiens, HeLa cell): Accordingly, N-terminal fragments of each ATF6 isoform (N-ATF6α and N-ATF6β) were overexpressed in HeLa cells and the effects on GRP78 induction were assessed. When expressed at similar levels, N-ATF6α conferred ∼200-fold greater GRP78 promoter activation than N-ATF6β.
7. GTF2I (General transcription factor II-I) increases the expression of HSPA5 by transcriptional regulation (indirect).
  Evidence (PMID 19097122; Homo sapiens): Transcription factor TFII-I causes transcriptional upregulation of GRP78 synthesis in prostate cancer cells.
8. S (Spike glycoprotein, Severe acute respiratory syndrome-related coronavirus) increases the expression of HSPA5 by transcriptional regulation (indirect).
  Evidence (PMID 16940539; Homo sapiens): Perturbation of the function of endoplasmic reticulum (ER) causes stress leading to the activation of cell signaling pathways known as the unfolded protein response (UPR). Severe acute respiratory syndrome (SARS) coronavirus (SARS-CoV) uses ER as a site for synthesis and processing of viral proteins. In this report, we demonstrate that infection with SARS-CoV induces the UPR in cultured cells. A comparison with M, E, and NSP6 proteins indicates that SARS-CoV spike (S) protein sufficiently induces transcriptional activation of several UPR effectors, including glucose-regulated protein 78 (GRP78), GRP94, and C/EBP homologous protein.
9. YY1 (Transcriptional repressor protein YY1) increases the expression of HSPA5 by transcriptional regulation (indirect).
  Evidence (PMID 15899857; Homo sapiens): YY1, a constitutively expressed multifunctional transcription factor, activates the Grp78 promoter only under ER stress conditions.
10. Unfolded_Proteins (stimulus) down-regulates HSPA5 (indirect).
  Evidence (PMID 31226023; Homo sapiens): In the stressed ER, protein chaperone GRP78 binds to unfolded proteins and dissociates from the luminal domain of PERK, leading to oligomerization and activation of PERK by autophosphorylation.
11. ATE1 (Arginyl-tRNA--protein transferase 1) destabilizes HSPA5 by post transcriptional regulation.
  Evidence (PMID 29295953; Homo sapiens, HeLa cell): We showed that the molecular chaperone BiP (also known as GRP78) was short-lived under basal conditions and ER stress. The turnover of BiP was in part driven by its amino-terminal arginylation (Nt-arginylation) by the arginyltransferase ATE1, which generated an autophagic N-degron of the N-end rule pathway.
12. ATF4 (Cyclic AMP-dependent transcription factor ATF-4) represses the expression of HSPA5 by transcriptional regulation (indirect).
  Evidence (PMID 16205636; Homo sapiens): Suppression of ATF4 expression by small interfering RNA (siRNA) partially inhibited the celecoxib-dependent upregulation of GRP78.
13. BRCA1 (Breast cancer type 1 susceptibility protein) represses the expression of HSPA5 by transcriptional regulation (indirect).
  Evidence (PMID 18776923; Homo sapiens, MCF-7 cell): We report here that glucose-regulated protein (GRP)-78, a critical regulator of the unfolded protein response (UPR), is a novel downstream target of BRCA1. We showed that overexpression of wild-type BRCA1 suppressed the expression of GRP78, whereas expression of mutant BRCA1 gene or targeted inhibition of endogenous BRCA1 using small-interfering RNA (siRNA) enhanced GRP78 expression.
14. E2F1 (Transcription factor E2F1) represses the expression of HSPA5 by transcriptional regulation (indirect).
  Evidence (PMID 18840615; Homo sapiens): we show that E2F1 represses GRP78/BIP at the transcriptional level, and this requires its DNA binding domain.
15. HDAC1 (Histone deacetylase 1) represses the expression of HSPA5 by transcriptional regulation (indirect).
  Evidence (PMID 19417144; Homo sapiens): We show the involvement of HDAC1 in the negative regulation of the Grp78 promoter not only by its induction in the presence of the HDAC inhibitors trichostatin A and MS-275 but also by exogenous overexpression and small interfering RNA knockdown of specific HDACs.